Chloramphenicol (cpd00680) in ModelSEED biochemistry

formula C11H12Cl2N2O5, charge 0, mass 322.0; SMILES O=C(N[C@H](CO)[C@H](O)c1ccc([N+](=O)[O-])cc1)C(Cl)Cl; InChIKey WIIZWVCIJKGZOK-RKDXNWHRSA-N

Synonyms: (-)-chloramphenicol; 2,2-dichloro-N-[(1R,2R)-2-hydroxy-1-(hydroxymethyl)-2-(4-nitrophenyl)ethyl]acetamide; Amphicol; Chloramex; Chlorocid; Chlorocol; Chloromycetin; D-(-)-2,2-dichloro-N-(beta-hydroxy-alpha-(hydroxymethyl)-p-nitrophenylethyl)acetamide

KEGG C00918; MetaCyc CHLORAMPHENICOL; ChEBI 17698; BiGG cm

Formed in:
- H+ [outside] + Chloramphenicol [inside] <=> H+ [inside] + Chloramphenicol [outside] (rxn30460)
- Chloramphenicol [outside] <=> Chloramphenicol [inside] (rxn30461)
- H2O [inside] + ATP [inside] + Chloramphenicol [inside] => ADP [inside] + Phosphate [inside] + H+ [inside] + Chloramphenicol [outside] (rxn50370)
- 2 O2 + 2 H+ + Donor-H2 + alpha-N-dichloroacetyl-p-aminophenylserinol <=> 2 H2O + Chloramphenicol + Sulfur-Acceptors (rxn54569)
- 2 O2 + Donor-H2 + alpha-N-dichloroacetyl-p-aminophenylserinol <=> 2 H2O + Chloramphenicol + Acceptor (rxn59796)
Consumed in:
- Acetyl-CoA + Chloramphenicol <=> CoA + Chloramphenicol 3-acetate (rxn02199, EC 2.3.1.28)
- ATP + Chloramphenicol <=> ADP + H+ + 3'-O-phospho-chloramphenicol (rxn57100)